3-(2,4-dichloro-5-methoxyphenyl)-2-sulfanyl-4(3H)-quinazolinone
Sus scrofa, Comparative Toxicogenomics Database, MeSH C549041

Interactions in context:
- 3-(2,4-dichloro-5-methoxyphenyl)-2-sulfanyl-4(3H)-quinazolinone inhibits the reaction [Diquat results in decreased activity of CAT protein] (PMID 38567716)
- 3-(2,4-dichloro-5-methoxyphenyl)-2-sulfanyl-4(3H)-quinazolinone inhibits the reaction [fumonisin B1 results in increased expression of DNM1L mRNA] (PMID 38705344)
- 3-(2,4-dichloro-5-methoxyphenyl)-2-sulfanyl-4(3H)-quinazolinone inhibits the reaction [Diquat results in decreased expression of GPX1 mRNA] (PMID 38567716)
- 3-(2,4-dichloro-5-methoxyphenyl)-2-sulfanyl-4(3H)-quinazolinone inhibits the reaction [Diquat results in decreased expression of GPX4 mRNA] (PMID 38567716)
- 3-(2,4-dichloro-5-methoxyphenyl)-2-sulfanyl-4(3H)-quinazolinone inhibits the reaction [fumonisin B1 results in increased expression of MAP1LC3B mRNA] (PMID 38705344)
- 3-(2,4-dichloro-5-methoxyphenyl)-2-sulfanyl-4(3H)-quinazolinone inhibits the reaction [fumonisin B1 results in decreased expression of NFE2L1 mRNA] (PMID 38705344)
- 3-(2,4-dichloro-5-methoxyphenyl)-2-sulfanyl-4(3H)-quinazolinone inhibits the reaction [fumonisin B1 results in increased expression of PINK1 mRNA] (PMID 38705344)
- 3-(2,4-dichloro-5-methoxyphenyl)-2-sulfanyl-4(3H)-quinazolinone inhibits the reaction [fumonisin B1 results in increased expression of PINK1 protein] (PMID 38705344)
- 3-(2,4-dichloro-5-methoxyphenyl)-2-sulfanyl-4(3H)-quinazolinone inhibits the reaction [fumonisin B1 results in decreased expression of PPARGC1A mRNA] (PMID 38705344)
- 3-(2,4-dichloro-5-methoxyphenyl)-2-sulfanyl-4(3H)-quinazolinone inhibits the reaction [fumonisin B1 results in increased expression of PRKN mRNA] (PMID 38705344)
- 3-(2,4-dichloro-5-methoxyphenyl)-2-sulfanyl-4(3H)-quinazolinone inhibits the reaction [fumonisin B1 results in increased expression of PRKN protein] (PMID 38705344)
- 3-(2,4-dichloro-5-methoxyphenyl)-2-sulfanyl-4(3H)-quinazolinone inhibits the reaction [Diquat results in decreased expression of SOD1 mRNA] (PMID 38567716)
- 3-(2,4-dichloro-5-methoxyphenyl)-2-sulfanyl-4(3H)-quinazolinone inhibits the reaction [fumonisin B1 results in decreased expression of SQSTM1 mRNA] (PMID 38705344)
- 3-(2,4-dichloro-5-methoxyphenyl)-2-sulfanyl-4(3H)-quinazolinone inhibits the reaction [fumonisin B1 results in decreased expression of SQSTM1 protein] (PMID 38705344)
- 3-(2,4-dichloro-5-methoxyphenyl)-2-sulfanyl-4(3H)-quinazolinone inhibits the reaction [fumonisin B1 results in increased lipidation of and results in increased localization of SQSTM1 protein] (PMID 38705344)
- 3-(2,4-dichloro-5-methoxyphenyl)-2-sulfanyl-4(3H)-quinazolinone inhibits the reaction [fumonisin B1 results in decreased expression of TFAM mRNA] (PMID 38705344)

Effects on cell and tissue processes:
- 3-(2,4-dichloro-5-methoxyphenyl)-2-sulfanyl-4(3H)-quinazolinone inhibits the reaction [[Diquat affects ATP metabolic process] which results in decreased abundance of Adenosine Triphosphate], in Intestines, Cell Line (PMID 38567716)
- 3-(2,4-dichloro-5-methoxyphenyl)-2-sulfanyl-4(3H)-quinazolinone inhibits the reaction [[Diquat results in increased lipid oxidation] which results in increased abundance of Malondialdehyde], in Intestines, Cell Line (PMID 38567716)
- 3-(2,4-dichloro-5-methoxyphenyl)-2-sulfanyl-4(3H)-quinazolinone inhibits the reaction [[Diquat results in decreased mitochondrion organization] which results in increased mitochondria-associated endoplasmic reticulum membrane], in Intestines, Cell Line, Mitochondria (PMID 38567716)
- 3-(2,4-dichloro-5-methoxyphenyl)-2-sulfanyl-4(3H)-quinazolinone inhibits the reaction [Diquat results in decreased NADH dehydrogenase (ubiquinone) activity], in Intestines, Cell Line, Mitochondria (PMID 38567716)
- 3-(2,4-dichloro-5-methoxyphenyl)-2-sulfanyl-4(3H)-quinazolinone inhibits the reaction [fumonisin B1 results in increased negative regulation of mitochondrial membrane potential], in Kidney, Epithelial Cells, Cell Line (PMID 38705344)
- 3-(2,4-dichloro-5-methoxyphenyl)-2-sulfanyl-4(3H)-quinazolinone inhibits the reaction [fumonisin B1 results in increased positive regulation of mitophagy], in Kidney, Epithelial Cells, Cell Line (PMID 38705344)
- 3-(2,4-dichloro-5-methoxyphenyl)-2-sulfanyl-4(3H)-quinazolinone inhibits the reaction [fumonisin B1 results in increased positive regulation of necroptotic process], in Kidney, Epithelial Cells, Cell Line (PMID 38705344)
- 3-(2,4-dichloro-5-methoxyphenyl)-2-sulfanyl-4(3H)-quinazolinone inhibits the reaction [[Diquat results in increased reactive oxygen species metabolic process] which results in increased abundance of Reactive Oxygen Species], in Intestines, Cell Line, Mitochondria (PMID 38567716)
- 3-(2,4-dichloro-5-methoxyphenyl)-2-sulfanyl-4(3H)-quinazolinone inhibits the reaction [Diquat affects regulation of mitochondrial membrane potential], in Intestines, Cell Line, Mitochondria (PMID 38567716)
- 3-(2,4-dichloro-5-methoxyphenyl)-2-sulfanyl-4(3H)-quinazolinone inhibits the reaction [Diquat results in decreased succinate dehydrogenase (ubiquinone) activity], in Intestines, Cell Line, Mitochondria (PMID 38567716)
- 3-(2,4-dichloro-5-methoxyphenyl)-2-sulfanyl-4(3H)-quinazolinone inhibits the reaction [Diquat results in decreased superoxide dismutase activity], in Intestines, Cell Line (PMID 38567716)
- 3-(2,4-dichloro-5-methoxyphenyl)-2-sulfanyl-4(3H)-quinazolinone inhibits the reaction [[Diquat results in increased transepithelial transport] which results in increased transport of fluorescein isothiocyanate dextran], in Intestines, Cell Line (PMID 38567716)
- 3-(2,4-dichloro-5-methoxyphenyl)-2-sulfanyl-4(3H)-quinazolinone inhibits the reaction [Diquat results in decreased ubiquinol-cytochrome-c reductase activity], in Intestines, Cell Line, Mitochondria (PMID 38567716)
